Mitotic Prometaphase
Signed pathway graph from Reactome. Organism: Homo sapiens.
Genes (1): PLK1

- Cohesin complex activates or gives rise to (+) Cohesin Complex with a phosphorylated SA2 Subunit
- Kinetochore activates or gives rise to (+) Microtubule-bound kinetochore
- PLK1 activates or gives rise to (+) Cohesin Complex with a phosphorylated SA2 Subunit